EC 3.2.1.75: glucan endo-1,6-beta-glucosidase (BRENDA) (part 2 of 2)
Reaction: gentiononaose + 2 H2O = gentiobiose + Gentiotriose + Gentiotetraose

Konno, N.; Sakamoto, Y. An endo-beta-1,6-glucanase involved in Lentinula edodes fruiting body autolysis (2011), Appl. Microbiol. Biotechnol., 91, 1365-1373.
Organisms: Lentinula edodes, Lentinula edodes H 600
Protein: LePus30A (F8WPI4) [Lentinula edodes, Lentinula edodes H 600]
Substrates and products: laminarin + H2O -> D-glucose + ? (3% activity compared to pustulan; product: the main product is D-glucose) [Lentinula edodes, Lentinula edodes H 600]; no activity is detected when gentiobiose, lentinan, laminarioligosaccharides, pachyman, CM-pachyman, and lichenan are used as substrates [Lentinula edodes, Lentinula edodes H 600]; the purified endo-beta-1,6-glucanase Pus30A catalyzes depolymerization of beta-1,6-glucan endolytically and is highly specific toward beta-1,6-glucan polysaccharide. Pus30A shows hydrolyzing activity against the cell wall components of Lentinula edodes fruiting bodies (54.5% activity compared to pustulan) [Lentinula edodes, Lentinula edodes H 600]; pustulan + H2O -> ? (high substrate specificity, 100% activity) [Lentinula edodes, Lentinula edodes H 600]
Function: physiological function (endo-beta-1,6-glucanase Pus30A is responsible for the degradation of the cell wall components during fruiting body autolysis after harvest) [Lentinula edodes]
Expression: up-regulated (the transcript level of endo-beta-1,6-glucanase Pus30A gene (lepus30a) is significantly increased in fruiting bodies 4 days after harvesting (approximately 18times in gills, 27times in stipes, and 32times in pilei) compared to fresh fruiting bodies) [Lentinula edodes]
Source tissue: fruit body [Lentinula edodes]
Subunits: x * 49000, SDS-PAGE [Lentinula edodes]
Molecular weight: 49000 Da (x * 49000, SDS-PAGE) [Lentinula edodes]
pH range: 4-5 [Lentinula edodes]
Temperature optimum: 50-60 °C [Lentinula edodes]
pH stability: 4-8 (the enzyme is stable over a broad pH range from pH 4.0 to 8.0 when treated at 4°C for 20 h) [Lentinula edodes]
Thermal stability: 60 °C (the enzyme is completely inactivated after incubation at 60°C for 30 min) [Lentinula edodes]
Purification: ammonium sulfate precipitation, Sepharose Q column chromatography, Superdex 75 gel filtration, and DEAE-Toyopearly column chromatography [Lentinula edodes]
Names used: endo-beta-1,6-glucanase [Lentinula edodes]; Pus30A [Lentinula edodes]

Hattori, T.; Kato, Y.; Uno, S.; Usui, T. Mode of action of a beta-(1->6)-glucanase from Penicillium multicolor (2013), Carbohydr. Res., 366, 6-16.
Organisms: Penicillium multicolor, Penicillium multicolor LAM7153
Reaction and mechanism: gentiononaose + 2 H2O = gentiobiose + gentiotriose + gentiotetraose (hydrolytic cooperation of both an endo-type and saccharifying-type reaction by a single enzyme, which plays a bifunctional role, leading to complete hydrolysis of the glucan. the enzyme varies its mode of action depending on the chain length derived from the glucan) [Penicillium multicolor]
Natural substrates and products: gentiooctaose + H2O -> ? [Penicillium multicolor, Penicillium multicolor LAM7153]; pustulan + H2O -> ? [Penicillium multicolor, Penicillium multicolor LAM7153]
Substrates and products: 4-nitrophenyl beta-gentiohexaoside + H2O -> ? [Penicillium multicolor, Penicillium multicolor LAM7153]; 4-nitrophenyl beta-gentiopentaoside + H2O -> ? [Penicillium multicolor]; 4-nitrophenyl beta-gentiotetraoside + H2O -> ? [Penicillium multicolor]; methyl beta-gentiobioside + H2O -> methyl beta-D-glucoside + beta-D-glucose (low activity) [Penicillium multicolor]; methyl beta-gentiohexaoside + H2O -> methyl beta-D-glucoside + 2 beta-D-glucose + gentiobiose (the major cleavages occur at bonds 2, 3, and 4 in approximately equal proportion, the nonreducing end glucosyl residues of Gen4-6 beta-OMe are either not or scarcely cleaved by the enzyme) [Penicillium multicolor]; methyl beta-gentiopentaoside + H2O -> methyl beta-D-glucoside + 3 beta-D-glucose (the major cleavages occur at bonds 2, 3, and 4 in approximately equal proportion) [Penicillium multicolor]; methyl beta-gentiotetraoside + H2O -> methyl beta-D-glucoside + 2 beta-D-glucose (cleavage at the second (bond 2) and third (bond 3) glucosidic bonds from the methyl group) [Penicillium multicolor]; methyl beta-gentiotrioside + H2O -> methyl beta-D-glucoside + gentiobiose (the second glucosidic bond (bond 2) from the methyl group is cut preferentially; product: Glc beta-OMe and Gen2 beta-OMe in the ratio 91:9) [Penicillium multicolor]; the enzyme is a specific beta-(1->6)-glucanase, it shows no activity with soluble starch, carboxymethyl cellulose, curdlan from Alcaligenes faecalis, and 4-nitrophenyl beta-gentiobioside, it shows poor activity with yeast glucan and 4-nitrophenyl beta-gentiotrioside. The cleavage point of 4-nitrophenyl oligosacchride derivatives with DP 4 or higher shifts such that the enzyme keeps away from the 4-nitrophenyl group at the terminus, in all the tested substrates, release of 4-nitrophenol is not observed. Gentiooligosaccharides (DP 3-9) are prepared from the starting substance gentiobiose by the sequential transglycosylation reactions of beta-glucosidase and beta-(1->6)-glucanase [Penicillium multicolor, Penicillium multicolor LAM7153]; pustulan + H2O -> ? (the enzyme completely hydrolyzes pustulan in three steps: in the initial stage, the enzyme quickly cleaves the glucan with a pattern resembling an endo-hydrolase to produce a short-chain glucan (degree of polymerization DP 45) as an intermediate. In the midterm stage, the resulting short-chain glucan is further cleaved into two fractions corresponding to DP 15-7 and DP 2-4 with great regularity. In the final stage, the lower oligomers corresponding to DP 3 and DP 4 are very slowly hydrolyzed into glucose and gentiobiose) [Penicillium multicolor, Penicillium multicolor LAM7153]
Specific activity: 164.1 µmol/min/mg (purified native enzyme, pH 4.0, 50°C) [Penicillium multicolor]
Function: the hydrolytic cooperation of both an endo-type and saccharifying-type reaction by a single enzyme, which plays a bifunctional role, leads to complete hydrolysis of the glucan. Thus, beta-(1->6)-glucanase varies its mode of action depending on the chain length derived from the glucan [Penicillium multicolor]
Localisation: extracellular (the enzyme is secreted) [Penicillium multicolor]
Subunits: x * 51000, SDS-PAGE, x * 49909, mass spectrometry [Penicillium multicolor]
Molecular weight: 49909 Da (x * 51000, SDS-PAGE, x * 49909, mass spectrometry) [Penicillium multicolor]; 51000 Da (x * 51000, SDS-PAGE, x * 49909, mass spectrometry) [Penicillium multicolor]
pH optimum: 4 [Penicillium multicolor]
Temperature optimum: 50 °C [Penicillium multicolor]
pH stability: 2-9 (purified native enzyme, 4°C, 24 h, over 90% activity remaining) [Penicillium multicolor]
Thermal stability: 60 °C (purified native enzyme, inactivation above) [Penicillium multicolor]
Purification: native enzyme 244.3fold from culture supernatant by ammonium sulfate fractionation, cation exchange and affinity chromatography using gentiotetraose as ligand [Penicillium multicolor]
Names used: beta-(1->6)-glucanase [Penicillium multicolor]

Schiavone, M.; Vax, A.; Formosa, C.; Martin-Yken, H.; Dague, E.; Francois, J.M. A combined chemical and enzymatic method to determine quantitatively the polysaccharide components in the cell wall of yeasts (2014), FEMS Yeast Res., 14, 933-947.
Organisms: Trichoderma harzianum
Natural substrates and products: pustulan + H2O -> ?
Substrates and products: beta-(1,6)-glucan + H2O -> ? (highly branched beta-(1,6)-glucan, that contains about 75-80% of linear beta-(1,6)-glucose linked units, preared from yeast cell walls); no activity with laminarin, chitin, and mannan; pustulan + H2O -> ? (from Umbilicaria pustulata)
pH optimum: 5 (assay at)
Temperature optimum: 37 °C (assay at)
Cloning: recombinant expression in Pichia pastoris
Application: analysis (the enzyme is used for analysis of yeast polysaccharides cell wall composition in a method combines acid and enzymatic hydrolysis, and involves a chitinase from Streptomyces griseus, an endo/exo-beta-(1,3)-glucanase from Trichoderma species, recombinant endo-beta-(1,6)-glucanase from Trichoderma harzianum, and a beta-glucosidase from Aspergillus niger, method development and evaluation, overview)
Names used: endo-beta-(1,6) glucanase

Wang, D.; Kim, D.H.; Yun, E.J.; Park, Y.C.; Seo, J.H.; Kim, K.H. The first bacterial beta-1,6-endoglucanase from Saccharophagus degradans 2-40T for the hydrolysis of pustulan and laminarin (2017), Appl. Microbiol. Biotechnol., 101, 197-204 .
Organisms: Saccharophagus degradans
Protein: gly30B (Q21GC8)
Natural substrates and products: laminarin + H2O -> gentobiose + D-glucose; pustulan + H2O -> gentobiose + D-glucose
Substrates and products: laminarin + H2O -> gentobiose + D-glucose (22.4% activity compared to pustulan); no activity with curdlan, barley beta-glucan, xylan and carboxymethyl cellulose; pustulan + H2O -> gentobiose + D-glucose (100% activity)
Metals and ions: not affected by K+, Ca2+, or Na+
Inhibitors (-): Co2+ (70.9% residual activity at 1 mM); Cu2+ (29.4% residual activity at 1 mM); Fe2+ (61.5% residual activity at 1 mM); Mg2+ (57% residual activity at 1 mM); Mn2+ (85% residual activity at 1 mM); Ni2+ (54.7% residual activity at 1 mM)
kcat: 28.9 s-1 for Laminarin (at pH 7.0 and 40°C); 135.6 s-1 for pustulan (at pH 7.0 and 40°C)
Variants: food industry (the enzyme can be used to hydrolyze beta-1,6-glucans of brown algae or fungal cell walls for producing gentiobiose as a high-value sugar and glucose as a fermentable sugar)
Subunits: x * 52000, SDS-PAGE; x * 52800, calculated from amino acid sequence
pH optimum: 7
pH range: 4-9 (more than 60% activity between pH 4.0 and 9.0)
Temperature optimum: 40 °C
Temperature range: 20-60 °C (more than 50% activity between 20 and 60°C)
Thermal stability: 20-40 °C (the enzyme remains stable from 20-40°C for 30 min. At 50°C and above, the enzyme activity drops to 20% after 30 min incubation)
Cloning: expressed in Escherichia coli BL21(DE3) cells
Purification: HisTrap column chromatography
Names used: beta-1,6-endoglucanase; gly30B

Temple, M.J.; Cuskin, F.; Basle, A.; Hickey, N.; Speciale, G.; Williams, S.J.; Gilbert, H.J.; Lowe, E.C. A Bacteroidetes locus dedicated to fungal 1,6-beta-glucan degradation Unique substrate conformation drives specificity of the key endo-1,6-beta-glucanase (2017), J. Biol. Chem., 292, 10639-10650 .
Organisms: Bacteroides thetaiotaomicron, Bacteroides thetaiotaomicron VPI-5482
Protein: BT_3312 (Q8A2J3) [Bacteroides thetaiotaomicron, Bacteroides thetaiotaomicron VPI-5482]
Substrates and products: 1,6-beta-glucohexaose + H2O -> ? [Bacteroides thetaiotaomicron, Bacteroides thetaiotaomicron VPI-5482]; 1,6-beta-glucooctaose + H2O -> ? [Bacteroides thetaiotaomicron, Bacteroides thetaiotaomicron VPI-5482]; 1,6-beta-glucotetraose + H2O -> ? [Bacteroides thetaiotaomicron, Bacteroides thetaiotaomicron VPI-5482]; 1,6-beta-glucotriose + H2O -> ? [Bacteroides thetaiotaomicron]; the enzyme shows no activity on gentiobiose, 1,3-beta-glucan, 1,4-beta-glucan, or 1,6-beta-galactan [Bacteroides thetaiotaomicron, Bacteroides thetaiotaomicron VPI-5482]; pustulan + H2O -> gentobiose + D-glucose (highly specific substrate) [Bacteroides thetaiotaomicron, Bacteroides thetaiotaomicron VPI-5482]
Inhibitors (-): beta-glucosyl-1,6-deoxynojirimycin [Bacteroides thetaiotaomicron]
kcat/KM: 28.33 mM-1 s-1 for 1,6-beta-glucotriose (at pH 7.0 and 37°C) [Bacteroides thetaiotaomicron]; 43.33 mM-1 s-1 for 1,6-beta-glucotetraose (at pH 7.0 and 37°C) [Bacteroides thetaiotaomicron]; 100 mM-1 s-1 for 1,6-beta-glucohexaose (at pH 7.0 and 37°C) [Bacteroides thetaiotaomicron]; 106.67 mM-1 s-1 for 1,6-beta-glucooctaose (at pH 7.0 and 37°C) [Bacteroides thetaiotaomicron]
Expression: up-regulated (expression is up-regulated by 1,6-beta-glucan) [Bacteroides thetaiotaomicron]
Localisation: cell surface [Bacteroides thetaiotaomicron]
Source tissue: culture condition:1,6-beta-glucan-grown cell [Bacteroides thetaiotaomicron]
Variants: C393S (the mutant shows 0.005% activity compared to the wild type enzyme) [Bacteroides thetaiotaomicron]; C396S (the mutant shows 0.03% activity compared to the wild type enzyme) [Bacteroides thetaiotaomicron]; D286A (the mutant shows 0.27% activity compared to the wild type enzyme) [Bacteroides thetaiotaomicron]; E328A (inactive) [Bacteroides thetaiotaomicron]; E339A (inactive) [Bacteroides thetaiotaomicron]; E339Q (inactive) [Bacteroides thetaiotaomicron]; H281A (the mutant shows 0.006% activity compared to the wild type enzyme) [Bacteroides thetaiotaomicron]; N282A (the mutant shows 0.009% activity compared to the wild type enzyme) [Bacteroides thetaiotaomicron]; W345A (the mutant shows 0.004% activity compared to the wild type enzyme) [Bacteroides thetaiotaomicron]
Crystal structure: native enzyme or in complex with beta-glucosyl-1,6-deoxynojirimycin, hanging drop vapor diffusion method, using 0.2 M sodium bromide, 0.1 M Bis-Tris propane, pH 6.5, 20% w/v PEG 3350 or 0.2 M potassium thiocyanate 20% w/v PEG 3350, respectively [Bacteroides thetaiotaomicron]
Cloning: expressed in Escherichia coli Tuner cells [Bacteroides thetaiotaomicron]
Purification: Talon Co2+ affinity column chromatography and Superdex 200 gel filtration [Bacteroides thetaiotaomicron]
Names used: BT3312 [Bacteroides thetaiotaomicron]; endo-1,6-beta-glucanase [Bacteroides thetaiotaomicron]; PUL1,6-beta-glucan (locus name) [Bacteroides thetaiotaomicron]